Oxidative phosphorylation, decreased leads to Mitochondrial ATP production, decreased
Key event relationship 1669, AOP-Wiki
Upstream event: Oxidative phosphorylation, decreased
Downstream event: Mitochondrial ATP production, decreased

Part of:
- Reduction in photophosphorylation leading to growth inhibition in aquatic plants (AOP 245)
- Deposition of ionising energy leading to population decline via mitochondrial dysfunction (AOP 387)